Relations of Homo sapiens ANKRD36BP1 in Comparative Toxicogenomics Database, through Pathway Commons
Pathway Commons computed the links between genes from records about chemicals. Many just mean that two genes share a chemical or a treatment in the cited papers.

ANKRD36BP1 has its expression controlled by INS [PMID 28628672].
ANKRD36BP1 is affected by 17beta-estradiol [PMID 31614463]; 3-isobutyl-1-methyl-7H-xanthine [PMID 28628672]; N,N-diethyl-m-toluamide [PMID 28991164]; Resveratrol [PMID 23557933]; bisphenol A [PMID 28628672]; butanal [PMID 26079696]; copper(II) sulfate [PMID 19549813]; dexamethasone [PMID 28628672]; fipronil [PMID 28991164]; indometacin [PMID 28628672]; paracetamol [PMID 29067470].